RHEA:58340: beta-D-glucosyl-(1->3)-O-chenodeoxycholate + H2O = chenodeoxycholate + D-glucose

Left side:
- beta-D-glucosyl-(1->3)-O-chenodeoxycholate [chenodeoxycholate-3-O-β-D-glucoside(1−)]: CHEBI:142610; formula C30H49O9, charge -1; SMILES C[C@H](CCC(=O)[O-])[C@H]1CC[C@H]2[C@@H]3[C@H](O)C[C@@H]4C[C@H](O[C@@H]5O[C@H](CO)[C@@H](O)[C@H](O)[C@H]5O)CC[C@]4(C)[C@H]3CC[C@]12C
- H2O [water]: CHEBI:15377; formula H2O, charge 0; SMILES O
Right side:
- chenodeoxycholate: CHEBI:36234; formula C24H39O4, charge -1; SMILES C[C@H](CCC(=O)[O-])[C@H]1CC[C@H]2[C@@H]3[C@H](O)C[C@@H]4C[C@H](O)CC[C@]4(C)[C@H]3CC[C@]12C
- D-glucose [D-glucopyranose]: CHEBI:4167; formula C6H12O6, charge 0; SMILES OC[C@H]1OC(O)[C@H](O)[C@@H](O)[C@@H]1O
Reaction SMILES (left to right): [H][C@@]12C[C@H](O[C@@H]3O[C@H](CO)[C@@H](O)[C@H](O)[C@H]3O)CC[C@]1(C)[C@@]1([H])CC[C@@]3(C)[C@@]([H])(CC[C@]3([H])[C@H](C)CCC(=O)[O-])[C@]1([H])[C@H](O)C2.[H]O[H]>>[H][C@@]12C[C@H](O)CC[C@]1(C)[C@@]1([H])CC[C@@]3(C)[C@@]([H])(CC[C@]3([H])[C@H](C)CCC(=O)[O-])[C@]1([H])[C@H](O)C2.OC[C@H]1OC(O)[C@H](O)[C@@H](O)[C@@H]1O
Status: approved, chemically balanced.

Enzymes curated in Swiss-Prot (3 proteins, 3 organisms):
- Homo sapiens (Human): GBA2, Non-lysosomal glucosylceramidase (Q9HCG7; physiological direction left-to-right; experimental; PMID:9111029)
- Mus musculus (Mouse): Gba2, Non-lysosomal glucosylceramidase (Q69ZF3; physiological direction left-to-right; by similarity)
- Rattus norvegicus (Rat): Gba2, Non-lysosomal glucosylceramidase (Q5M868; physiological direction left-to-right; by similarity)

Literature: PMID:9111029
